MNXR176960: acetyl-phosphate ammonia:thioredoxin disulfide oxidoreductase (glycine-forming)

Reaction: acetyl phosphate + Ox-Thioredoxin + NH4(+) = glycine + Red-Thioredoxin + phosphate
Not balanced or not checked.
Compounds:
- acetyl phosphate (MNXM280; chebi:22191), C2H3O5P, charge -2, SMILES CC(=O)OP(=O)([O-])[O-]
- Ox-Thioredoxin (MNXM729080; seedM:cpd27735), C10H13N4O4S2*4, charge 1, SMILES [*][NH2+]C1CSSCC(C([*])=O)NC(=O)C([*])NC(=O)C([*])NC1=O
- NH4(+) (MNXM729302; chebi:28938), H4N, charge 1, SMILES [H][N+]([H])([H])[H]
- glycine (MNXM29; chebi:57305), C2H5NO2, charge 0, SMILES [NH3+]CC(=O)[O-]
- Red-Thioredoxin (MNXM741336; seedM:cpd28060), C10H14N4O4S2*4, charge 0, SMILES [*][NH2+]C(C[S-])C(=O)NC([*])C(=O)NC([*])C(=O)NC(CS)C([*])=O
- phosphate (MNXM9; chebi:43474), HO4P, charge -2, SMILES [H]OP(=O)([O-])[O-]
EC numbers: 1.21.4.2 (glycine reductase)

The same reaction in each source database:
- ModelSEED rxn24309 (acetyl-phosphate ammonia:thioredoxin disulfide oxidoreductase (glycine-forming); RXN-7566.c; glycine reductase): NH3 + Acetylphosphate + Ox-Thioredoxin = Phosphate + Glycine + Red-Thioredoxin
